Ajmalicine (cpd05920) in ModelSEED biochemistry

formula C21H25N2O3, charge 1, mass 352.0; SMILES COC(=O)C1=CO[C@@H](C)[C@H]2C[NH+]3CCc4c([nH]c5ccccc45)[C@@H]3C[C@H]12; InChIKey GRTOGORTSDXSFK-XJTZBENFSA-O

Synonyms: (19alpha)-16-(methoxycarbonyl)-19-methyl-16,17-didehydro-18-oxayohimban-4-ium; Raubasine; raubasine

KEGG C09024; MetaCyc CPD-21568; ChEBI 142527

Formed in:
- NADPH + 2 H+ + Cathenamine <=> NADP + Ajmalicine (rxn04079)
Consumed in:
- Ajmalicine => 5 H+ + Serpentine (rxn04081)
- O2 + Ajmalicine + Sulfur-Acceptors + reduced [NADPH--hemoprotein reductase] <=> 2 H2O + H+ + Serpentine + Donor-H2 + oxidized [NADPH--hemoprotein reductase] (rxn54416)
- O2 + Ajmalicine + reduced [NADPH--hemoprotein reductase] <=> 2 H2O + H+ + dihydroserpentine + oxidized [NADPH--hemoprotein reductase] (rxn54426)